AGPAT5 (Homo sapiens): relations recorded in PathBank
Pathway Commons derived these pairs by rule from the database's reactions. Any PMIDs belong to those reactions, and may not test the pair.

AGPAT5 catalyses a step that precedes the step catalysed by ACSL1 [PMID 1531127, 9212163, 9461603, 10548543, 15292367, 15367102 and 11 more]; CPT1A [PMID 44, 3955080, 7551818, 7977144, 8214594, 8491807 and 29 more]; CPT2 [PMID 44, 1528846, 3955080, 7551818, 7977144, 8214594 and 29 more].